References for The Cation-Chloride Cotransporter (CCC) Family (TC 2.A.30)
============================================================

Accogli, A., Y.N. Park, G.M. Lenk, M. Severino, M. Scala, J. Denecke, M. Hempel, D. Lessel, F. Kortüm, V. Salpietro, P. de Marco, S. Guerrisi, A. Torella, V. Nigro, M. Srour, E. Turro, V. Labarque, K. Freson, G. Piatelli, V. Capra, J.O. Kitzman, and M.H. Meisler. (2024). Biallelic loss-of-function variants of SLC12A9 cause lysosome dysfunction and a syndromic neurodevelopmental disorder. Genet Med 101097. [Epub: Ahead of Print]
Adachi, M., Y. Asakura, Y. Sato, T. Tajima, T. Nakajima, T. Yamamoto, and K. Fujieda. (2007). Novel SLC12A1 (NKCC2) mutations in two families with Bartter syndrome type 1. Endocr J 54: 1003-1007.
Al Awabdh, S., F. Donneger, M. Goutierre, M. Séveno, O. Vigy, P. Weinzettl, M. Russeau, I. Moutkine, S. Lévi, P. Marin, and J.C. Poncer. (2021). Gephyrin interacts with the K-Cl co-transporter KCC2 to regulate its surface expression and function in cortical neurons. J. Neurosci. [Epub: Ahead of Print]
Amadeo, A., A. Coatti, P. Aracri, M. Ascagni, D. Iannantuoni, D. Modena, L. Carraresi, S. Brusco, S. Meneghini, A. Arcangeli, M.E. Pasini, and A. Becchetti. (2018). Postnatal Changes in K/Cl Cotransporter-2 Expression in the Forebrain of Mice Bearing a Mutant Nicotinic Subunit Linked to Sleep-Related Epilepsy. Neuroscience 386: 91-107.
Ben-Mahmoud, A., V. Gupta, A. Abdelaleem, R. Thompson, A. Aden, H. Mbarek, C. Saad, M. Tolefat, F. Alshaban, L.W. Stanton, and H.G. Kim. (2024). Genome Sequencing Identifies 13 Novel Candidate Risk Genes for Autism Spectrum Disorder in a Qatari Cohort. Int J Mol Sci 25:.
Berenbrink, M., S. Völkel, P. Koldkjaer, N. Heisler, and M. Nikinmaa. (2006). Two different oxygen sensors regulate oxygen-sensitive K+ transport in crucian carp red blood cells. J. Physiol. 575: 37-48.
Bi, Y., M.Y. Kuang, and M.L. Li. (2023). Novel heterozygous mutations of SLC12A3 gene in a Chinese pedigree with Gitelman syndrome: A care-compliant case report. Medicine (Baltimore) 102: e34967.
Boettger, T., M.B. Rust, H. Maier, T. Seidenbecher, M. Schweizer, D.J. Keating, J. Faulhaber, H. Ehmke, C. Pfeffer, O. Scheel, B. Lemcke, J. Horst, R. Leuwer, H.C. Pape, H. Völkl, C.A. Hübner, and T.J. Jentsch. (2003). Loss of K-Cl co-transporter KCC3 causes deafness, neurodegeneration and reduced seizure threshold. EMBO. J. 22: 5422-5434.
Capilla-López, J., R.G. Hernández, G. Carrero-Rojas, P.M. Calvo, F.J. Alvarez, R.R. de la Cruz, and A.M. Pastor. (2024). VEGF, but Not BDNF, Prevents the Downregulation of KCC2 Induced by Axotomy in Extraocular Motoneurons. Int J Mol Sci 25:.
Chamma, I., Q. Chevy, J.C. Poncer, and S. Lévi. (2012). Role of the neuronal K-Cl co-transporter KCC2 in inhibitory and excitatory neurotransmission. Front Cell Neurosci 6: 5.
Chen, D.Y., Y.Y. Zhang, H.H. Nie, H.Z. Wang, P.S. Qiu, F. Wang, Y.N. Peng, F. Xu, Q. Zhao, and M. Zhang. (2024). Comprehensive analyses of solute carrier family members identify SLC12A2 as a novel therapy target for colorectal cancer. Sci Rep 14: 4459.
Chew, T.A., B.J. Orlando, J. Zhang, N.R. Latorraca, A. Wang, S.A. Hollingsworth, D.H. Chen, R.O. Dror, M. Liao, and L. Feng. (2019). Structure and mechanism of the cation-chloride cotransporter NKCC1. Nature 572: 488-492.
Correia, A.L., M.G. Marques, and R. Alves. (2022). Gitelman syndrome - A new mutation in the SLC12A3 gene. Nefrologia (Engl Ed) 42: 490-492.
Cruz-Rangel, S., Z. Melo, N. Vázquez, P. Meade, N.A. Bobadilla, H. Pasantes-Morales, G. Gamba, and A. Mercado. (2011). Similar effects of all WNK3 variants on SLC12 cotransporters. Am. J. Physiol. Cell Physiol. 301: C601-608.
Cunha, T.D.S. and I.P. Heilberg. (2018). Bartter syndrome: causes, diagnosis, and treatment. Int J Nephrol Renovasc Dis 11: 291-301.
Döding, A., A.M. Hartmann, T. Beyer, and H.G. Nothwang. (2012). KCC2 transport activity requires the highly conserved L₆₇₅ in the C-terminal β1 strand. Biochem. Biophys. Res. Commun. 420: 492-497.
de Jong, J.C., P.H.G.M. Willems, F.J.M. Mooren, L.P.W.J. van den Heuvel, N.V.A.M. Knoers, and R.J.M. Bindels. (2003). The structural unit of the thiazide-sensitive NaCl cotransporter is a homodimer. J. Biol. Chem. 278: 24302-24307.
Delpire, E. (2025). Chloride-Dependent Cation Transport via Carriers at Atomic Resolution. Annu. Rev. Physiol. 87: 397-419.
Delpire, E. and J. Guo. (2020). Cryo-EM structures of NKCC1 and hKCC1: a new milestone in the physiology of cation-chloride cotransporters. Am. J. Physiol. Cell Physiol. 318: C225-C237.
Dube, F., A. Hinas, N. Delhomme, M. Åbrink, S. Svärd, and E. Tydén. (2023). Transcriptomics of ivermectin response in Caenorhabditis elegans: Integrating abamectin quantitative trait loci and comparison to the Ivermectin-exposed DA1316 strain. PLoS One 18: e0285262.
Düsterwald, K.M., C.B. Currin, R.J. Burman, C.J. Akerman, A.R. Kay, and J.V. Raimondo. (2018). Biophysical models reveal the relative importance of transporter proteins and impermeant anions in chloride homeostasis. Elife 7:. [Epub: Ahead of Print]
Ferdaus, M.Z. and E. Delpire. (2023). The K-Cl cotransporter-3 in the mammalian kidney. Curr Opin Nephrol Hypertens 32: 482-489.
Gagnon, E., Bergeron, M.J., Daigle, N.D., Lefoll, M.H., and Isenring, P. (2005). Molecular mechanisms of cation transport by the renal Na+-K+-Cl- cotransporter: structural insight into the operating characteristics of the ion transport sites. J. Biol. Chem. 280: 32555-32563.
Gagnon, M., M.J. Bergeron, G. Lavertu, A. Castonguay, S. Tripathy, R.P. Bonin, J. Perez-Sanchez, D. Boudreau, B. Wang, L. Dumas, I. Valade, K. Bachand, M. Jacob-Wagner, C. Tardif, I. Kianicka, P. Isenring, G. Attardo, J.A. Coull, and Y. De Koninck. (2013). Chloride extrusion enhancers as novel therapeutics for neurological diseases. Nat. Med. 19: 1524-1528.
Gauvain, G., I. Chamma, Q. Chevy, C. Cabezas, T. Irinopoulou, N. Bodrug, M. Carnaud, S. Lévi, and J.C. Poncer. (2011). The neuronal K-Cl cotransporter KCC2 influences postsynaptic AMPA receptor content and lateral diffusion in dendritic spines. Proc. Natl. Acad. Sci. USA 108: 15474-15479.
Gelová, Z., A. Ingles-Prieto, T. Bohstedt, F. Frommelt, G. Chi, Y.N. Chang, J. Garcia, G. Wolf, L. Azzollini, S. Tremolada, A. Scacioc, J.S. Hansen, I. Serrano, A. Droce, J.C. Bernal, N.A. Burgess-Brown, E.P. Carpenter, K.L. Dürr, P. Kristensen, E.R. Geertsma, S. Štefanić, L. Scarabottolo, T. Wiedmer, V. Puetter, D.B. Sauer, and G. Superti-Furga. (2024). Protein Binder Toolbox for Studies of Solute Carrier Transporters. J. Mol. Biol. 436: 168665.
Geng, H., B. Li, X. Song, Y. Xia, X. Zhou, J. Gao, and L. Chen. (2025). [Effects of Inhibiting the NKCC1/AQP4 Pathway on Neurological Injury Improvement in a Rat Model of High-Altitude Cerebral Edema]. Sichuan Da Xue Xue Bao Yi Xue Ban 56: 156-165.
Goutierre, M., S. Al Awabdh, F. Donneger, E. François, D. Gomez-Dominguez, T. Irinopoulou, L. Menendez de la Prida, and J.C. Poncer. (2019). KCC2 Regulates Neuron.al Excitability and Hippocampal Activity via Interaction with Task-3 Channels. Cell Rep 28: 91-103.e7.
Haas, M. and B. Forbush, III. (2000). The Na-K-Cl cotransporter of secretory epithelia. Annu. Rev. Physiol. 62: 515-534.
Hamann, S., J.J. Herrera-Perez, T. Zeuthen, and F.J. Alvarez-Leefmans. (2010). Cotransport of water by the Na+-K+-2Cl- cotransporter NKCC1 in mammalian epithelial cells. J. Physiol. 588: 4089-4101.
Hartmann, A.M., L. Fu, C. Ziegler, M. Winklhofer, and H.G. Nothwang. (2021). Structural changes in the extracellular loop 2 of the murine KCC2 potassium chloride cotransporter modulate ion transport. J. Biol. Chem. 296: 100793.
Henderson, S.W., S. Wege, and M. Gilliham. (2018). Plant Cation-Chloride Cotransporters (CCC): Evolutionary Origins and Functional Insights. Int J Mol Sci 19:.
Hertz, L., L. Peng, and D. Song. (2015). Ammonia, like K+, stimulates the Na+, K+, 2 Cl- cotransporter NKCC1 and the Na+,K+-ATPase and interacts with endogenous ouabain in astrocytes. Neurochem Res 40: 241-257.
Huang Y., Wang JJ. and Yung WH. (2013). Coupling between GABA-A receptor and chloride transporter underlies ionic plasticity in cerebellar Purkinje neurons. Cerebellum. 12(3):328-30.
Ivakine, E.A., B.A. Acton, V. Mahadevan, J. Ormond, M. Tang, J.C. Pressey, M.Y. Huang, D. Ng, E. Delpire, M.W. Salter, M.A. Woodin, and R.R. McInnes. (2013). Neto2 is a KCC2 interacting protein required for neuronal Cl- regulation in hippocampal neurons. Proc. Natl. Acad. Sci. USA 110: 3561-3566.
Jiang, R., Q. Liu, Y. Sun, X. Dai, F. Xu, and F. Wang. (2024). Finerenone as a Novel Treatment for Gitelman Syndrome: A Case Study of a 35-Year-Old Male with Adrenal Mass and Hypokalemia. Am J Case Rep 25: e944492.
Jo, J., G.H. Son, B.L. Winters, M.J. Kim, D.J. Whitcomb, B.A. Dickinson, Y.B. Lee, K. Futai, M. Amici, M. Sheng, G.L. Collingridge, and K. Cho. (2010). Muscarinic receptors induce LTD of NMDAR EPSCs via a mechanism involving hippocalcin, AP2 and PSD-95. Nat Neurosci 13: 1216-1224.
Ko B., L.M. Joshi, L.L. Cooke, N. Vazquez, M.W. Musch, S.C. Hebert, G. Gamba, R.S. Hoover. Phorbol ester stimulation of RasGRP1 regulates the sodium-chloride cotransporter by a PKC-independent pathway. Proc. Natl. Acad. Sci. U.S.A. 104: 20120-20125.
Kock Flygaard, R., C. Neumann, J. Anthony Lyons, and P. Nissen. (2021). Transport unplugged: KCCs are regulated through an N-terminal plug of the ion pathway. EMBO. J. 40: e108371.
Kok, M., K. Hartnett-Scott, C.L. Happe, M.L. MacDonald, E. Aizenman, and J.L. Brodsky. (2024). The expression system influences stability, maturation efficiency, and oligomeric properties of the potassium-chloride co-transporter KCC2. Neurochem Int 174: 105695.
Law, C.Y., D.T.W. Lui, E. Lau, C.S.L. Woo, J.Y.C. Chang, E.K.H. Leung, A.C.H. Lee, C.H. Lee, Y.C. Woo, W.S. Chow, K.S.L. Lam, K.C.B. Tan, T.K. Ling, and C.W. Lam. (2025). A missense variant in SLC12A3 gene enhances aberrant splicing causing Gitelman syndrome. Clin Chim Acta 564: 119924.
Liu, S., S. Chang, B. Han, L. Xu, M. Zhang, C. Zhao, W. Yang, F. Wang, J. Li, E. Delpire, S. Ye, X.C. Bai, and J. Guo. (2019). Cryo-EM structures of the human cation-chloride cotransporter KCC1. Science 366: 505-508.
Llano, O., S. Smirnov, S. Soni, A. Golubtsov, I. Guillemin, P. Hotulainen, I. Medina, H.G. Nothwang, C. Rivera, and A. Ludwig. (2015). KCC2 regulates actin dynamics in dendritic spines via interaction with β-PIX. J. Cell Biol. 209: 671-686.
Marcoux, A.A., S. Slimani, L.E. Tremblay, R. Frenette-Cotton, A.P. Garneau, and P. Isenring. (2019). Endocytic recycling of Na -K -Cl cotransporter type 2: importance of exon 4. J. Physiol. 597: 4263-4276.
Marcoux, A.A., S. Slimani, L.E. Tremblay, R. Frenette-Cotton, A.P. Garneau, and P. Isenring. (2019). Regulation of Na-K-Cl cotransporter type 2 by the with no lysine kinase-dependent signaling pathway. Am. J. Physiol. Cell Physiol. 317: C20-C30.
Maskey, D., J. Granados Pineda, and P.A. Ortiz. (2024). Update on NKCC2 regulation in the thick ascending limb (TAL) by membrane trafficking, phosphorylation, and protein-protein interactions. Front Physiol 15: 1508806.
Mercado, A., L. Song, N. Vazquez, D.B. Mount, and G. Gamba. (2000). Functional comparison of the K+-Cl- cotransporters KCC1 and KCC4. J. Biol. Chem. 275: 30326-30334.
Mistry, A.C., B.M. Wynne, L. Yu, V. Tomilin, Q. Yue, Y. Zhou, O. Al-Khalili, R. Mallick, H. Cai, A.A. Alli, B. Ko, A. Mattheyses, H.F. Bao, O. Pochynyuk, F. Theilig, D.C. Eaton, and R.S. Hoover. (2016). The Sodium Chloride Cotransporter (NCC) and Epithelial Sodium Channel (ENaC) Associate. Biochem. J. [Epub: Ahead of Print]
Mollajew, R., F. Zocher, A. Horner, B. Wiesner, E. Klussmann, and P. Pohl. (2010). Routes of epithelial water flow: aquaporins versus cotransporters. Biophys. J. 99: 3647-3656.
Moreno, E., D. Pacheco-Alvarez, M. Chávez-Canales, S. Elizalde, K. Leyva-Ríos, and G. Gamba. (2023). Structure-function relationships in the sodium chloride cotransporter. Front Physiol 14: 1118706.
Moseng, M.A., C.C. Su, K. Rios, M. Cui, M. Lyu, P. Glaza, P.A. Klenotic, E. Delpire, and E.W. Yu. (2022). Inhibition mechanism of NKCC1 involves the carboxyl terminus and long-range conformational coupling. Sci Adv 8: eabq0952.
Mount, D.B., A. Mercado, L. Song, J. Xu, A.L. George, Jr., E. Delpire, and G. Gamba. (1999). Cloning and characterization of KCC3 and KCC4, new members of the cation-chloride cotransporter gene family. J. Biol. Chem. 274: 16355-16362.
Mount, D.B., R.S. Hoover, and S.C. Hebert. (1997). The molecular physiology of electroneutral cation-chloride cotransport. J. Membr. Biol. 158: 177-186.
Nan, J., Y. Yuan, X. Yang, Z. Shan, H. Liu, F. Wei, W. Zhang, and Y. Zhang. (2022). Cryo-EM structure of the human sodium-chloride cotransporter NCC. Sci Adv 8: eadd7176.
Neumann, C., L.L. Rosenbaek, R.K. Flygaard, M. Habeck, J.L. Karlsen, Y. Wang, K. Lindorff-Larsen, H.H. Gad, R. Hartmann, J.A. Lyons, R.A. Fenton, and P. Nissen. (2022). Cryo-EM structure of the human NKCC1 transporter reveals mechanisms of ion coupling and specificity. EMBO. J. e110169. [Epub: Ahead of Print]
Otsu, Y., F. Donneger, E.J. Schwartz, and J.C. Poncer. (2020). Cation-chloride cotransporters and the polarity of GABA signalling in mouse hippocampal parvalbumin interneurons. J. Physiol. 598: 1865-1880.
Pacheco-Alvarez, D., P.S. Cristóbal, P. Meade, E. Moreno, N. Vazquez, E. Muñoz, A. Díaz, M.E. Juárez, I. Giménez, and G. Gamba. (2006). The Na+:Cl- cotransporter is activated and phosphorylated at the amino-terminal domain upon intracellular chloride depletion. J. Biol. Chem. 281: 28755-28763.
Park, J.H. and M.H. Saier, Jr. (1996). Phylogenetic, structural and functional characteristics of the Na-K-Cl cotransporter family. J. Membr. Biol. 149: 161-168.
Piermarini, P.M., D.C. Akuma, J.C. Crow, T.L. Jamil, W.G. Kerkhoff, K.C.M.F. Viel, and C.M. Gillen. (2017). Differential expression of putative sodium-dependent cation-chloride cotransporters in Aedes aegypti. Comp Biochem Physiol A Mol Integr Physiol 214: 40-49. [Epub: Ahead of Print]
Pressey, J.C., V. Mahadevan, C.S. Khademullah, Z. Dargaei, J. Chevrier, W. Ye, M. Huang, A.K. Chauhan, S.J. Meas, P. Uvarov, M.S. Airaksinen, and M.A. Woodin. (2017). A kainate receptor subunit promotes the recycling of the neuron-specific K+-Cl- co-transporter KCC2 in hippocampal neurons. J. Biol. Chem. 292: 6190-6201.
Puskarjov, M., P. Seja, S.E. Heron, T.C. Williams, F. Ahmad, X. Iona, K.L. Oliver, B.E. Grinton, L. Vutskits, I.E. Scheffer, S. Petrou, P. Blaesse, L.M. Dibbens, S.F. Berkovic, and K. Kaila. (2014). A variant of KCC2 from patients with febrile seizures impairs neuronal Cl- extrusion and dendritic spine formation. EMBO Rep 15: 723-729.
Ruiz Munevar, M.J., V. Rizzi, C. Portioli, P. Vidossich, E. Cao, M. Parrinello, L. Cancedda, and M. De Vivo. (2024). Cation Chloride Cotransporter NKCC1 Operates through a Rocking-Bundle Mechanism. J. Am. Chem. Soc. 146: 552-566.
Russell, J.M. (2000). Sodium-potassium-chloride cotransport. Physiol. Rev. 80: 211-276.
Schwale, C., S. Schumacher, C. Bruehl, S. Titz, A. Schlicksupp, M. Kokocinska, J. Kirsch, A. Draguhn, and J. Kuhse. (2016). KCC2 knockdown impairs glycinergic synapse maturation in cultured spinal cord neurons. Histochem Cell Biol 145: 637-646.
Seaayfan, E., N. Defontaine, S. Demaretz, N. Zaarour, and K. Laghmani. (2015). OS9 interacts with NKCC2 and targets its immature form for the endoplasmic-reticulum-associated degradation pathway. J. Biol. Chem. [Epub: Ahead of Print]
Shmukler, B.E., A. Rivera, K. Nishimura, A. Hsu, J.G. Wohlgemuth, J.S. Dlott, L. Michael Snyder, C. Brugnara, and S.L. Alper. (2022). Erythroid-specific inactivation of Slc12a6/Kcc3 by EpoR promoter-driven Cre expression reduces K-Cl cotransport activity in mouse erythrocytes. Physiol Rep 10: e15186.
Shrestha S., Park J., Ahn SJ. and Kim Y. (2015). PGE2 MEDIATES OENOCYTOID CELL LYSIS VIA A SODIUM-POTASSIUM-CHLORIDE COTRANSPORTER. Arch Insect Biochem Physiol. 89(4):218-29.
Somasekharan, S., J. Tanis, and B. Forbush. (2012). Loop diuretic and ion-binding residues revealed by scanning mutagenesis of transmembrane helix 3 (TM3) of Na-K-Cl cotransporter (NKCC1). J. Biol. Chem. 287: 17308-17317.
Stechman, M.J., N.Y. Loh, and R.V. Thakker. (2007). Genetics of hypercalciuric nephrolithiasis: renal stone disease. Ann. N.Y. Acad. Sci. 1116: 461-484.
Tomás-Simó, P., A. Sierra-Rivera, A. Checa-Ros, R. Rodríguez-López, A. Galán-Serrano, and L. D''Marco. (2025). Novel Pathogenic Genotype in SLC12A3 Associated to Gitelman Syndrome: A Case Report. Nephrology (Carlton) 30: e70127.
Wan, L., L. Chen, J. Yu, G. Wang, Z. Wu, B. Qian, X. Liu, and Y. Wang. (2020). Coordinated downregulation of KCC2 and GABA receptor contributes to inhibitory dysfunction during seizure induction. Biochem. Biophys. Res. Commun. 532: 489-495.
Wang, J., C. Sun, N. Gerdes, C. Liu, M. Liao, J. Liu, M.A. Shi, A. He, Y. Zhou, G.K. Sukhova, H. Chen, X.W. Cheng, M. Kuzuya, T. Murohara, J. Zhang, X. Cheng, M. Jiang, G.E. Shull, S. Rogers, C.L. Yang, Q. Ke, S. Jelen, R. Bindels, D.H. Ellison, P. Jarolim, P. Libby, and G.P. Shi. (2015). Interleukin 18 function in atherosclerosis is mediated by the interleukin 18 receptor and the Na-Cl co-transporter. Nat. Med. 21: 820-826.
Warmuth, S., I. Zimmermann, and R. Dutzler. (2009). X-ray structure of the C-terminal domain of a prokaryotic cation-chloride cotransporter. Structure 17: 538-546.
Witte M., Reinert T., Dietz B., Nerlich J., Rubsamen R. and Milenkovic I. (2014). Depolarizing chloride gradient in developing cochlear nucleus neurons: underlying mechanism and implication for calcium signaling. Neuroscience. 261:207-22.
Worrell, R.T., L. Merk, and J.B. Matthews. (2008). Ammonium transport in the colonic crypt cell line, T84: role for Rhesus glycoproteins and NKCC1. Am. J. Physiol. Gastrointest. Liver Physiol. 294: G429-440.
Wu, A., M.J. Wolley, Q. Wu, D. Cowley, J. Palmfeldt, P.A. Welling, R.A. Fenton, and M. Stowasser. (2022). Acute Intravenous NaCl and Volume Expansion Reduces Sodium-Chloride Cotransporter Abundance and Phosphorylation in Urinary Extracellular Vesicles. Kidney360 3: 910-921.
Wu, H., X. Che, J. Tang, F. Ma, K. Pan, M. Zhao, A. Shao, Q. Wu, J. Zhang, and Y. Hong. (2016). The K+-Cl- Cotransporter KCC2 and Chloride Homeostasis: Potential Therapeutic Target in Acute Central Nervous System Injury. Mol Neurobiol 53: 2141-2151.
Xie, Y., S. Chang, C. Zhao, F. Wang, S. Liu, J. Wang, E. Delpire, S. Ye, and J. Guo. (2020). Structures and an activation mechanism of human potassium-chloride cotransporters. Sci Adv 6:.
Yan, C., X. Hu, X. Liu, J. Zhao, Z. Le, J. Feng, M. Zhou, X. Ma, Q. Zheng, and J. Sun. (2023). Upregulation of SLC12A3 and SLC12A9 Mediated by the HCP5/miR-140-5p Axis Confers Aggressiveness and Unfavorable Prognosis in Uveal Melanoma. Lab Invest 103: 100022.
Yang, X., Q. Wang, and E. Cao. (2020). Structure of the human cation-chloride cotransporter NKCC1 determined by single-particle electron cryo-microscopy. Nat Commun 11: 1016.
Zhao, Y., H. Schubert, A. Blakely, B. Forbush, M.D. Smith, J. Rinehart, and E. Cao. (2024). Structural bases for Na-Cl cotransporter inhibition by thiazide diuretic drugs and activation by kinases. Nat Commun 15: 7006.
Zhao, Y., J. Shen, Q. Wang, M.J. Ruiz Munevar, P. Vidossich, M. De Vivo, M. Zhou, and E. Cao. (2022). Structure of the human cation-chloride cotransport KCC1 in an outward-open state. Proc. Natl. Acad. Sci. USA 119: e2109083119.
Zhao, Y., K. Roy, P. Vidossich, L. Cancedda, M. De Vivo, B. Forbush, and E. Cao. (2022). Structural basis for inhibition of the Cation-chloride cotransporter NKCC1 by the diuretic drug bumetanide. Nat Commun 13: 2747.
Zhu, M.H., T.S. Sung, M. Kurahashi, L.E. O''Kane, K. O''Driscoll, S.D. Koh, and K.M. Sanders. (2016). Na+-K+-Cl- co-transporter (NKCC) maintains the chloride gradient to sustain pacemaker activity in interstitial cells of Cajal. Am. J. Physiol. Gastrointest Liver Physiol ajpgi.00277.2016. [Epub: Ahead of Print]
Zhu, Y., X. Jian, S. Chen, G. An, D. Jiang, Q. Yang, J. Zhang, J. Hu, Y. Qiu, X. Feng, J. Guo, X. Chen, Z. Li, R. Zhou, C. Hu, N. He, F. Shi, S. Huang, H. Liu, X. Li, L. Xie, Y. Zhu, L. Zhao, Y. Jiang, J. Li, J. Wang, L. Qiu, X. Chen, W. Jia, Y. He, and W. Zhou. (2024). Targeting gut microbial nitrogen recycling and cellular uptake of ammonium to improve bortezomib resistance in multiple myeloma. Cell Metab 36: 159-175.e8.